4-coumaroyl-CoA (cpd39954) in ModelSEED biochemistry

formula C30H38N7O18P3S, charge -4; SMILES CC(C)(COP(=O)([O-])OP(=O)([O-])OC[C@H]1O[C@@H](n2cnc3c(N)ncnc32)[C@H](O)[C@@H]1OP(=O)([O-])[O-])[C@@H](O)C(=O)NCCC(=O)NCCSC(=O)C=Cc1ccc(O)cc1; InChIKey DMZOKBALNZWDKI-FUEUKBNZSA-J

Synonyms: 3'-phosphonatoadenosine 5'-{3-[(3R)-3-hydroxy-4-({3-[(2-{[3-(4-hydroxyphenyl)prop-2-enoyl]sulfanyl}ethyl)amino]-3-oxopropyl}amino)-2,2-dimethyl-4-oxobutyl] diphosphate}

ChEBI 57355

Consumed in:
- NADPH + 4 H+ + 3 Malonyl-CoA + 4-coumaroyl-CoA => H2O + NADP + 4 CoA + 3 CO2 + Isoliquiritigenin (rxn48626)
- 3 H+ + 3 Malonyl-CoA + 4-coumaroyl-CoA => 4 CoA + 3 CO2 + Isosalipurpol (rxn48665)
- 3 H+ + 3 Malonyl-CoA + 4-coumaroyl-CoA => 4 CoA + 4 CO2 + Resveratrol (rxn48720)
- Shikimate + 4-coumaroyl-CoA <=> CoA + 4-Coumaroylshikimate (rxn48734)
- Agmatine + 4-coumaroyl-CoA <=> CoA + H+ + N-(4-guanidinobutyl)-4-hydroxycinnamamide (rxn48832)
- Flavonol-glucosyl-glucosyl-glucosides + 4-coumaroyl-CoA <=> CoA + Flavonol-cumaroyl-glucosides (rxn49460)
- H2O + H+ + Malonyl-CoA + 4-coumaroyl-CoA => 2 CoA + 2 CO2 + 4-hydroxybenzalacetone (rxn50278)
- H2O + H+ + Malonyl-CoA + 2 4-coumaroyl-CoA <=> 3 CoA + 2 CO2 + Bisdemethoxycurcumin (rxn50318)
- H+ + Malonyl-CoA + 4-coumaroyl-CoA <=> CoA + CO2 + (4-coumaroyl)acetyl-CoA (rxn50345)
- H2O + 4-coumaroyl-CoA + (4-coumaroyl)acetyl-CoA => 2 CoA + CO2 + Bisdemethoxycurcumin (rxn50346)
- S-Adenosyl-L-methionine + 4-coumaroyl-CoA => CoA + H+ + 5-Methylthioadenosine + N-(4-coumaroyl)-L-homoserine lactone (rxn50663)